EC 4.1.1.17: ornithine decarboxylase (BRENDA) (part 7 of 10)
Reaction: L-ornithine = putrescine + CO2

Protein in Leishmania donovani: studied in [Dufe 2007, Boitz 2009]; a trypanosomatid parasite causing visceral leishmaniasis, constitutive enzyme [Persson 2007]; P27116 [Nasizadeh 2008, Das 2015]; P27116 (prepared from a Leishmania donovani clinical strain procured from a patient admitted to the Rajendra Medical Research Institute of Medical Science, Patna, India as described by Gupta et al. (2007)) [Yadav 2015]
Natural substrates and products in Leishmania donovani: L-ornithine -> putrescine + CO2 (ODC is the first committed enzyme in the polyamine biosynthesis pathway) [Dufe 2007]; L-ornithine -> putrescine + CO2 (ODC is a key enzyme in the polyamine biosynthetic pathway) [Persson 2007]; ODC degradation is not triggered by ubiquitination, the polyamines induce the degradation of ODC by affecting the synthesis of antizyme [Persson 2007]; Leishmania donovani ODC has a very fast turnover in mammalian cells, but is a stable enzyme [Nasizadeh 2008]; L-ornithine -> putrescine + CO2 (rate-limiting enzyme in polyamine biosynthesis. ODC is an essential cellular determinant necessary for the viability and growth of both Leishmania donovani promastigotes and amastigotes) [Boitz 2009]; L-ornithine -> putrescine + CO2 [Yadav 2015, Das 2015]
Substrates and products in Leishmania donovani: L-ornithine -> putrescine + CO2 [Dufe 2007, Persson 2007, Boitz 2009]
Cofactors in Leishmania donovani: pyridoxal 5'-phosphate [Dufe 2007, Yadav 2015, Das 2015]
Inhibitors (-) in Leishmania donovani: 1-amino-oxy-3-aminopropane (i.e. APA, analysis of the mode of the inhibitor binding to the enzyme, no oxime formation between APA and pyridoxal 5'-phosphate, determined from the human enzyme-inhibitor cyrstal structure analysis and homology modelling, overview) [Dufe 2007]; alpha-difluoromethylornithine (irreversible inhibitor) [Dufe 2007]; alpha-difluoromethylornithine (an enzyme-activated irreversible inhibitor, effective sue to the slow turnover of the trypanosomatid enzyme) [Persson 2007]; alpha-difluoromethylornithine (a suicide inhibitor of ODC, inhibits growth of wild-type Leishmania donovani amastigotes and effectively cures macrophages of parasites, thereby preventing host cell destruction) [Boitz 2009]; L-alpha-difluoromethylornithine [Yadav 2015]
Ki in Leishmania donovani: 0.000001 mM for 1-amino-oxy-3-aminopropane (pH 7.5, 37°C, recombinant enzyme) [Dufe 2007]
Function in Leishmania donovani: malfunction (use of enzyme inhibitor alpha-difluoromethylornithine can reduce the activity of ornithine decarboxylase of Leishmannia donovani eliminating the parasite-induced immune suppression and inducing collateral host protective responses in visceral leishmaniasis. Inhibition of r-LdODC can direct the active IFN-c dominant immune responses necessary for parasite clearance in VL patients) [Yadav 2015]; physiological function (ODC is essential for trypanothione biosynthesis. Trypanothione is the major reduced thiol which is responsible for the modulation of the immune response and pathogenesis in visceral leishmaniasis (VL). Analysis of the host protective role of an anti-ODC CD4+ T cell response and anti-leishmanial MU function in VL patients, relationship between ornithine decarboxylase and the cellular immune response in VL patients, overview. Pivotal role for recombinant LdODC in causing strong immune suppression in a susceptible host. Recombinant LdODC-induced CD4+ and CD8+ T-cell responses, functional profiles and effects on IFN-gamma and interleukin-10 levels, overview) [Yadav 2015]; role of N-terminal extension in the enzyme protein, overview [Das 2015]
Source tissue in Leishmania donovani: amastigote (from livers and spleens of BALB/c mice) [Boitz 2009]; promastigote (from livers and spleens of BALB/c mice) [Boitz 2009]; amastigote [Yadav 2015]; significantly higher growth of Leishmania donovani parasites in the presence of recombinant LdODC compared with the parasite culture in the absence of any stimulation of both promastigotes and amastigotes, although it is higher in amastigotes [Yadav 2015]; promastigote [Yadav 2015]
Variants in Leishmania donovani: construction of chimeric mutant enzymes consisting of sequence from the Crithidia fasciculata and the Leishmania donovani enzymes, e.g. exchanging the C-terminal PEST region, which show altered protein stability compared to the wild-type enzymes, overview [Nasizadeh 2008]; construction of conditionally lethal DELTAodc null mutants by double targeted gene replacement within a virulent strain. Parasitemias of DELTAodc null mutants are reduced by 6 and 3 orders of magnitude, respectively, in livers and spleens of BALB/c mice showing compromised infectivity phenotypes, overview. Nutritional phenotypes and Survival of DELTAodc parasites in peritoneal macrophages, overview [Boitz 2009]; removal of the N-terminal extended region of LdODC results in improved stability of the protein, but the truncated enzyme LdODC does not show any activity [Das 2015]
Subunits in Leishmania donovani: x * 77000, about, recombinant His-tagged enzyme, SDS-PAGE [Yadav 2015]; structural analysis of wild-type and truncated mutant enzymes by circular dichroism and fluorescence spectroscopy [Das 2015]
pH optimum in Leishmania donovani: 7.5 (assay at) [Dufe 2007, Nasizadeh 2008, Das 2015]
Temperature optimum in Leishmania donovani: 37 °C (assay at) [Dufe 2007, Das 2015]
Stability in Leishmania donovani: the enzyme is stable compared to mammalia or Crithida fasciculata and Phytomonas sp. enzymes, which are rapidly degraded, overview [Persson 2007]; Leishmania donovani ODC has a very fast turnover in mammalian cells, but is a stable enzyme, half-life of the wild-type enzyme is 5.5 h [Nasizadeh 2008]; after prolong storage, the protein loses its activity [Das 2015]
Cloning in Leishmania donovani: expression in Escherichia coli strain BLR(DE3) [Dufe 2007]; expression of wild-type and chimeric mutant enzymes in COS cells [Nasizadeh 2008]; gene odc, recombinant expression of His-tagged enzyme in Escherichia coli strain BL21 [Yadav 2015]; gene ODC, sequence comparisons, recombinant expression of His-tagged wild-type and truncated mutant enzymes in Escherichia coli strain BL21(DE3) [Das 2015]
Purification in Leishmania donovani: recombinant His-tagged enzyme from Escherichia coli strain BL21 by nickel affinity chromatography and dialysis [Yadav 2015]; recombinant His-tagged wild-type and truncated mutant enzymes from Escherichia coli strain BL21(DE3) by nickel affinity chromatography [Das 2015]
Application in Leishmania donovani: drug development (the enzyme of the parasite is a potential target for the development of new drugs for treatment of diseases such as African sleeping sickness or visceral leishmaniasis) [Persson 2007]; drug development (pharmacological inhibition of ODC is a promising therapeutic paradigm for the treatment of visceral and perhaps other forms of leishmaniasis) [Boitz 2009]; pharmacology (pharmacological inhibition of ODC is a promising therapeutic paradigm for the treatment of visceral and perhaps other forms of leishmaniasis) [Boitz 2009]; drug development (because ODC is essential for trypanothione biosynthesis, polyamines of parasitic protozoa may be potential targets for the development of drugs with activity against Leishmania donovani. One goal of drug development is to evaluate the potential of Leishmania antigen for evoking a Th1 response against Leishmania infection) [Yadav 2015]
Names used in Leishmania donovani: ODC [Dufe 2007, Persson 2007, Nasizadeh 2008, Boitz 2009, Yadav 2015, Das 2015]; LdODC [Yadav 2015, Das 2015]

Protein in Saccharomyces cerevisiae: studied in [Tyagi 1983, Fonzi 1989, Fogle 2011, Chattopadhyay 2011]; wild-type strain BY4741 [Porat 2008a]; SPE1 (P08432) (from strain ATCC 204508 / S288c) [Porat 2008b]
Natural substrates and products in Saccharomyces cerevisiae: yeast antizyme mediates degradation of yeast ornithine decarboxylase by yeast but not by mammalian proteasome, overview [Porat 2008a]; L-ornithine -> putrescine + CO2 [Porat 2008b]
Substrates and products in Saccharomyces cerevisiae: L-Orn -> Putrescine + CO2 [Tyagi 1983, Fonzi 1989]; L-ornithine -> putrescine + CO2 [Fogle 2011]
Cofactors in Saccharomyces cerevisiae: pyridoxal 5'-phosphate (required) [Tyagi 1983]; pyridoxal 5'-phosphate [Porat 2008a, Porat 2008b]
Activators (+) in Saccharomyces cerevisiae: thiols (activate) [Tyagi 1983]
Inhibitors (-) in Saccharomyces cerevisiae: alpha-DL-difluoromethylornithine (irreversibel) [Tyagi 1983]; alpha-Methylornithine (reversible) [Tyagi 1983]; putrescine (reversible) [Tyagi 1983]; antizyme (yeast, determination of sequences that are important for inhibiting ODC activity and promoting ODC degradation, the yeast ODC is not affected by mammalian antizyme) [Porat 2008a]; D-ornithine [Fogle 2011]; putrescine (product inhibition) [Fogle 2011]; ornithine decarboxylase and antizyme protein form a complex with 1:1 stoichiometry. Antizyme inhibits ornithine decarboxylase and faclilitates its degradation. The association constant is 6000000 per M. Circular dichroism spectra show a change in the secondary structure of the proteins in the complex [Chattopadhyay 2011]
Ki in Saccharomyces cerevisiae: 0.25 mM for putrescine (pH 7.8, 25°C) [Fogle 2011]; 0.38 mM for D-ornithine (pH 7.8, 25°C) [Fogle 2011]
KM in Saccharomyces cerevisiae: 0.122 mM for L-ornithine (CO2 assay, pH 7.8, 25°C) [Fogle 2011]; 0.214 mM for L-ornithine (circular dichroism assay, pH 7.8, 25°C) [Fogle 2011]
kcat in Saccharomyces cerevisiae: 3.3 s-1 for L-ornithine (CO2 assay, pH 7.8, 25°C) [Fogle 2011]; 4.2 s-1 for L-ornithine (circular dichroism assay, pH 7.8, 25°C) [Fogle 2011]
kcat/KM in Saccharomyces cerevisiae: 20 mM-1 s-1 for L-ornithine (circular dichroism assay, pH 7.8, 25°C) [Fogle 2011]; 27 mM-1 s-1 for L-ornithine (CO2 assay, pH 7.8, 25°C) [Fogle 2011]
Specific activity in Saccharomyces cerevisiae: 0.52 µmol/min/mg [Tyagi 1983]
Function in Saccharomyces cerevisiae: physiological function (ornithine decarboxylase and antizyme protein form a complex with 1:1 stoichiometry. Antizyme inhibits ornithine decarboxylase and faclilitates its degradation. The association constant is 6000000 per M. Circular dichroism spectra show a change in the secondary structure of the proteins in the complex) [Chattopadhyay 2011]; metabolism (ornithine decarboxylase (ODC) is the first and rate-limiting enzyme in the biosynthesis pathway of polyamines. ODC decarboxylates ornithine to form putrescine, which is further converted to spermidine and spermine via the action of spermidine and spermine synthase, respectively. Mammalian antizyme (mAz) is a central element of a feedback circuit regulating cellular polyamines by accelerating ODC degradation and inhibiting polyamine uptake) [Porat 2008b]; the stability of yODC in mammalian cells is not a result of the absence of a compatible Aantizyme Az or lack of a C-terminal-destabilizing signal found on the mammalian enzyme, but is rather a result of the inability of the mammalian proteasome to degrade yeast ODC. Overexpression of yAz in yeast cells results in polyamine depletion and growth inhibition mainly through inhibiting enzyme ODC [Porat 2008b]; physiological function (ornithine decarboxylase (ODC) is the first and rate-limiting enzyme in the biosynthesis pathway of polyamines. ODC decarboxylates ornithine to form putrescine) [Porat 2008b]
Post-translational modification in Saccharomyces cerevisiae: the stability of yODC in mammalian cells is not a result of the absence of a compatible antizyme Az or lack of a C-terminal-destabilizing signal found on the mammalian enzyme, but is rather a result of the inability of the mammalian proteasome to degrade yeast ODC. Yeast antizyme (yAz) stimulates the degradation of yeast ODC by the yeast proteasome, interaction with yAz provokes degradation of yODC by yeast but not by mammalian proteasomes [Porat 2008b]
Variants in Saccharomyces cerevisiae: overexpression of yeast antizyme in Saccharomyces cerevisiae results in polyamine depletion and growth inhibition of yeast cells mainly through inhibiting ODC. Overexpression of mammalian antizyme in mammalian cells leads to growth arrest due to polyamine depletion, being an outcome of reduced ODC activity and polyamine uptake. Construction of an ODC mutant lacking the first 47 amino acids and fusion to the C-terminus of mammalian ODC [Porat 2008a]; the stability of yODC in mammalian cells is not a result of the absence of a compatible antizyme Az or lack of a C-terminal-destabilizing signal found on the mammalian enzyme, but is rather a result of the inability of the mammalian proteasome to degrade yeast ODC [Porat 2008b]
Subunits in Saccharomyces cerevisiae: dimer (2 * 50000, SDS-PAGE) [Fonzi 1989]
Molecular weight in Saccharomyces cerevisiae: 50000 Da (2 * 50000, SDS-PAGE) [Fonzi 1989]; 110000 Da (gel filtration) [Fonzi 1989]
pH optimum in Saccharomyces cerevisiae: 7.5 (assay at) [Porat 2008a, Porat 2008b]
Temperature optimum in Saccharomyces cerevisiae: 37 °C (assay at) [Porat 2008a, Porat 2008b]
Storage in Saccharomyces cerevisiae: -80°C, stable for at least 10 weeks [Tyagi 1983]
Cloning in Saccharomyces cerevisiae: expression in HEK-293 cells, co-expression with wild-type mammalian ODC and the yeast/mammlian enzyme chimera [Porat 2008a]; expression in Escherichia coli [Chattopadhyay 2011]; gene ODC, HEK-293 cells are transiently transfected with yeast ODC, mammalian ODC or the chimerical proteins together with either yeast Az or mammalian Az. Overexpression of yAz in yeast cells results in polyamine depletion and growth inhibition [Porat 2008b]
Names used in Saccharomyces cerevisiae: ODC [Porat 2008a, Porat 2008b]; YODC [Porat 2008b]

Protein in Nicotiana glutinosa: ODC (Q9FPK5) [Lee 2001a, Lee 2001b, Lee 2001c]
Natural substrates and products in Nicotiana glutinosa: L-lysine -> 1,5-diaminopentane + CO2 [Lee 2001a]; L-ornithine -> putrescine + CO2 [Lee 2001a, Lee 2001b, Lee 2001c]
Cofactors in Nicotiana glutinosa: pyridoxal 5'-phosphate [Lee 2001b]
Activators (+) in Nicotiana glutinosa: spermidine (1 mM, 211% activation) [Lee 2001b]; spermine (1 mM, 309% activation) [Lee 2001b]
Inhibitors (-) in Nicotiana glutinosa: 5,5'-dithiobis(2-nitrobenzoic acid) (0.001 mM, approx. 80% inhibition of ODC activity after 8 min) [Lee 2001a]; 4-chloromercuribenzoate (0.01 mM, complete inhibition) [Lee 2001b]; 5,5'-dithiobis(2-nitrobenzoic acid) (0.01 mM, 99% inhibition) [Lee 2001b]; agmatine (1 mM, 77% inhibition) [Lee 2001b]; cadaverine (1 mM, 46% inhibition) [Lee 2001b]; ethyl[dimethylaminopropyl]carbodiimide (1.0 mM, 54% inhibition) [Lee 2001b]; N-ethylmaleimide (0.01 mM, complete inhibition) [Lee 2001b]; Phenylglyoxal (1.0 mM, 36% inhibition) [Lee 2001b]; putrescine (1 mM, 70% inhibition) [Lee 2001b]; Salicylaldehyde (1.0 mM, 98% inhibition) [Lee 2001b]
KM in Nicotiana glutinosa: 0.56 mM for L-ornithine [Lee 2001a, Lee 2001c]; 1.59 mM for L-lysine [Lee 2001a]; 1.79 mM for L-ornithine (C115A mutant) [Lee 2001c]
kcat in Nicotiana glutinosa: 0.24 s-1 for L-lysine [Lee 2001a]; 77.8 s-1 for L-ornithine [Lee 2001a]; 3 s-1 for L-ornithine [Lee 2001c]
Variants in Nicotiana glutinosa: C338A (14% of wild-type L-ornithine decarboxylase activity) [Lee 2001a]; C377A (4% of wild-type L-ornithine decarboxylase activity) [Lee 2001a]; C96A (42% of wild-type L-ornithine decarboxylase activity) [Lee 2001a]; K95A (1% of wild-type L-ornithine decarboxylase activity) [Lee 2001a]; C115A (0.08% of wild-type activity) [Lee 2001c]
Subunits in Nicotiana glutinosa: dimer (2 * 46500, SDS-PAGE) [Lee 2001a]; dimer (2 * 46000, SDS-PAGE) [Lee 2001b]
Molecular weight in Nicotiana glutinosa: 46500 Da (2 * 46500, SDS-PAGE) [Lee 2001a]; 92000 Da (native PAGE) [Lee 2001a, Lee 2001b]; 46000 Da (2 * 46000, SDS-PAGE) [Lee 2001b]
pH optimum in Nicotiana glutinosa: 6.8 (L-lysine decarboxylation) [Lee 2001a]; 8 (L-ornithine decarboxylation) [Lee 2001a]; 8 [Lee 2001c]
pH range in Nicotiana glutinosa: 6.5-7.5 (L-lysine decarboxylation, approx. 40% of maximal activity at pH 7.5) [Lee 2001a]; 7.2-8.7 (L-ornithine decarboxylation, approx. 35% of maximal activity at pH 7.2) [Lee 2001a]; 6.4-8.7 (approx. 20% of maximal activity at pH 6.4, approx. 50% of maximal activity at pH 8.6) [Lee 2001c]
Thermal stability in Nicotiana glutinosa: 40 °C (half-life 70 min) [Lee 2001a]; 50 °C (half-life 20 min) [Lee 2001a]; 60 °C (half-life 5 min) [Lee 2001a]
Cloning in Nicotiana glutinosa: expression in Escherichia coli [Lee 2001a, Lee 2001c]
Purification in Nicotiana glutinosa: recombinant ODC [Lee 2001a, Lee 2001c]
Names used in Nicotiana glutinosa: ODC [Lee 2001a, Lee 2001b, Lee 2001c]

Protein in Hordeum vulgare: studied in [Koromilas 1988, Kyriakidis 1983b]
Substrates and products in Hordeum vulgare: L-Orn -> Putrescine + CO2 [Koromilas 1988, Kyriakidis 1983b]
Cofactors in Hordeum vulgare: pyridoxal 5'-phosphate (required) [Kyriakidis 1983b]
Activators (+) in Hordeum vulgare: dithiothreitol (required) [Kyriakidis 1983b]
Inhibitors (-) in Hordeum vulgare: Ba2+ (0.8 mM, 50% inhibition) [Koromilas 1988]; Ca2+ (0.9 mM, 50% inhibition) [Koromilas 1988]; Co2+ (0.5 mM, 50% inhibition) [Koromilas 1988]; K+ (220 mM, 50% inhibition) [Koromilas 1988]; Mg2+ (15 mM, 50% inhibition) [Koromilas 1988]; Mn2+ (1.0 mM, 50% inhibition) [Koromilas 1988]; Na+ (300 mM, 50% inhibition) [Koromilas 1988]; putrescine [Koromilas 1988]; spermidine [Koromilas 1988]; spermine [Koromilas 1988]; Zn2+ (0.8 mM, 50% inhibition) [Koromilas 1988]
Ki in Hordeum vulgare: 0.5 mM for Co2+ [Koromilas 1988]; 0.8 mM for Zn2+ [Koromilas 1988]; 0.8 mM for Ba2+ [Koromilas 1988]; 0.9 mM for Ca2+ [Koromilas 1988]; 1 mM for Mn2+ [Koromilas 1988]; 15 mM for Mg2+ [Koromilas 1988]; 220 mM for K+ [Koromilas 1988]; 300 mM for Na+ [Koromilas 1988]
KM in Hordeum vulgare: 0.36 mM for L-Orn [Koromilas 1988]; 1 mM for L-Orn (enzyme from chromatin) [Kyriakidis 1983b]; 2.2 mM for L-Orn (cytosolic enzyme) [Kyriakidis 1983b]
Specific activity in Hordeum vulgare: 0.04 µmol/min/mg [Koromilas 1988]; 0.33 µmol/min/mg (chromatin-bound enzyme) [Kyriakidis 1983b]
Localisation in Hordeum vulgare: chromatin (bound) [Koromilas 1988, Kyriakidis 1983b]; cytosol [Kyriakidis 1983b]
Source tissue in Hordeum vulgare: seed [Koromilas 1988, Kyriakidis 1983b]
Subunits in Hordeum vulgare: monomer (1 * 55000, SDS-PAGE) [Koromilas 1988]
Molecular weight in Hordeum vulgare: 55000 Da (gel filtration in presence of 0.25 NaCl) [Koromilas 1988]
Stability in Hordeum vulgare: 50% loss of activity after freezing and thawing of the purified enzyme [Koromilas 1988]; repeated freezing and thawing in the presence of 10% v/v glycerol causes 15-20% loss of activity [Kyriakidis 1983b]
Storage in Hordeum vulgare: 0-4°C, 24 h, stable in presence of 0.05 mM pyridoxal 5'-phosphate, 2.5 mM dithiothreitol or 5 mM 2-mercaptoethanol, 10% w/v glycerol at pH 8.5 [Koromilas 1988]; 0°C, stable [Kyriakidis 1983b]

Protein in Lactobacillus sp.: studied in [Guirard 1980, Momany 1995, Oliveira 1997]
Substrates and products in Lactobacillus sp.: L-2,4-Diaminobutyrate -> 1,3-Diaminopropane + CO2 (2% of the activity with L-Orn) [Guirard 1980]; L-Lys -> 1,5-diaminopentane + CO2 (2% of the activity with L-Orn) [Guirard 1980]; L-Orn -> Putrescine + CO2 [Guirard 1980, Momany 1995, Oliveira 1997]
Cofactors in Lactobacillus sp.: pyridoxal 5'-phosphate (cofactor) [Guirard 1980]; pyridoxal 5'-phosphate (one molecule of pyridoxal 5'-phosphate binds to each protomeric subunit) [Guirard 1980]; pyridoxal 5'-phosphate (required) [Momany 1995]; dGTP [Oliveira 1997]; GDP [Oliveira 1997]
Activators (+) in Lactobacillus sp.: GTP [Oliveira 1997]
Inhibitors (-) in Lactobacillus sp.: 4-aminobutyrate [Guirard 1980]; 5-Aminopentanoate [Guirard 1980]; 6-aminohexanoate [Guirard 1980]; Butylamine [Guirard 1980]; Hexylamine [Guirard 1980]; L-2,4-diaminobutyrate [Guirard 1980]; L-Arg [Guirard 1980]; L-His [Guirard 1980]; Lys (L-Lys) [Guirard 1980]; putrescine [Guirard 1980]; spermidine [Guirard 1980]; spermine [Guirard 1980]
KM in Lactobacillus sp.: 1.7 mM for L-Orn [Guirard 1980]
Subunits in Lactobacillus sp.: dodecamer (12 * 85000, SDS-PAGE) [Guirard 1980]; dodecamer (the dodecamer dissociates into dimers at high pH in the presence or absence of GTP) [Oliveira 1997]
Molecular weight in Lactobacillus sp.: 85000 Da (12 * 85000, SDS-PAGE) [Guirard 1980]; 1040000 Da (equilibrium sedimentation) [Guirard 1980]
pH optimum in Lactobacillus sp.: 5.8 [Guirard 1980]

Protein in Oenococcus oeni: studied in [Bonnin-Jusserand 2011]; odc (Q5ZH57) [Romano 2012]
Substrates and products in Oenococcus oeni: L-ornithine -> putrescine + CO2 (the enzyme is speciic for L-ornithine) [Bonnin-Jusserand 2011]; the enzyme cannot decarboxylate L-lysine [Bonnin-Jusserand 2011]; L-2,4-diaminobutanoate -> 1,3-diaminopropane + CO2 [Romano 2012]; L-lysine -> 1,5-diaminopentane + CO2 [Romano 2012]; L-ornithine -> putrescine + CO2 [Romano 2012]; no substrate: L-arginine [Romano 2012]
KM in Oenococcus oeni: 1 mM for L-ornithine (at pH 5.5, 35°C) [Bonnin-Jusserand 2011]; 0.7 mM for L-ornithine (30°C, pH 5.5) [Romano 2012]; 4.9 mM for L-2,4-diaminobutanoate (30°C, pH 5.5) [Romano 2012]; 5 mM for L-lysine (30°C, pH 5.5) [Romano 2012]
kcat in Oenococcus oeni: 0.05 s-1 for L-2,4-diaminobutanoate (30°C, pH 5.5) [Romano 2012]; 0.09 s-1 for L-lysine (30°C, pH 5.5) [Romano 2012]; 6.9 s-1 for L-ornithine (30°C, pH 5.5) [Romano 2012]
kcat/KM in Oenococcus oeni: 0.01 mM-1 s-1 for L-2,4-diaminobutanoate (30°C, pH 5.5) [Romano 2012]; 0.02 mM-1 s-1 for L-lysine (30°C, pH 5.5) [Romano 2012]; 9.2 mM-1 s-1 for L-ornithine (30°C, pH 5.5) [Romano 2012]
Function in Oenococcus oeni: physiological function (ornithine decarboxylase from Oenococcus oeni is coupled to an ornithine/putrescine transmembrane exchanger. Their combined activities results in the extracellular release of putrescine) [Romano 2012]
Subunits in Oenococcus oeni: x * 85000, SDS-PAGE [Bonnin-Jusserand 2011]
Molecular weight in Oenococcus oeni: 85000 Da (x * 85000, SDS-PAGE) [Bonnin-Jusserand 2011]
pH optimum in Oenococcus oeni: 5.5 [Bonnin-Jusserand 2011]
Temperature optimum in Oenococcus oeni: 35 °C [Bonnin-Jusserand 2011]
pI in Oenococcus oeni: 6.2 (isoelectric focusing) [Bonnin-Jusserand 2011]
Cloning in Oenococcus oeni: expressed in Escherichia coli [Bonnin-Jusserand 2011]
Application in Oenococcus oeni: food industry (the enzyme is used in the wine making process) [Bonnin-Jusserand 2011]
Names used in Oenococcus oeni: ODC [Bonnin-Jusserand 2011]

Protein in Thermus thermophilus: studied in [Pantazaki 1999]
Natural substrates and products in Thermus thermophilus: L-ornithine -> putrescine + CO2 (involved in polyamine biosynthesis) [Pantazaki 1999]
Substrates and products in Thermus thermophilus: L-ornithine -> putrescine + CO2 [Pantazaki 1999]
Cofactors in Thermus thermophilus: pyridoxal 5'-phosphate [Pantazaki 1999]
Activators (+) in Thermus thermophilus: adenosine (approx. 10fold activation of dephosphorylated ODC at 1 mM, approx. 2fold activation of native ODC) [Pantazaki 1999]; ATP (approx. 10fold activation of dephosphorylated ODC at 1 mM, approx. 1.5fold activation of native ODC) [Pantazaki 1999]; GMP (approx. 10fold activation of dephosphorylated ODC at 1 mM, approx. 1.2fold activation of native ODC) [Pantazaki 1999]; GTP (approx. 10fold activation of dephosphorylated ODC at 1 mM, approx. 2.5fold activation of native ODC) [Pantazaki 1999]; phosphoserine (2 mM, 1.5fold activation) [Pantazaki 1999]; spermidine (2 mM, 40% activation) [Pantazaki 1999]; spermine (2 mM, 140% activation) [Pantazaki 1999]; UTP (approx. 10fold activation of dephosphorylated ODC at 1 mM, approx. 2fold activation of native ODC) [Pantazaki 1999]
Inhibitors (-) in Thermus thermophilus: antizyme (non-competitive inhibitor protein isolated from Thermus thermophilus) [Pantazaki 1999]; L-arginine (competitive inhibition) [Pantazaki 1999]; L-lysine (competitive inhibition) [Pantazaki 1999]; putrescine (slight inhibition) [Pantazaki 1999]
KM in Thermus thermophilus: 0.5 mM for L-ornithine [Pantazaki 1999]
Specific activity in Thermus thermophilus: 0.078 µmol/min/mg [Pantazaki 1999]
Post-translational modification in Thermus thermophilus: phosphoprotein (inactive after incubation with alkaline phosphatase) [Pantazaki 1999]
Subunits in Thermus thermophilus: dimer (2 * 68000, SDS-PAGE) [Pantazaki 1999]
Molecular weight in Thermus thermophilus: 68000 Da (2 * 68000, SDS-PAGE) [Pantazaki 1999]; 135000 Da (gel filtration) [Pantazaki 1999]
pH optimum in Thermus thermophilus: 7.5 [Pantazaki 1999]
Thermal stability in Thermus thermophilus: 70-85 °C (85% loss of activity after 15 min at 75°C, more than 95% loss of activity after 15 min at 85°C and above) [Pantazaki 1999]
Purification in Thermus thermophilus: ammonium sulfate, DEAE-Biogel A, heparin-Sepharose, Sephadex G 150, Phenyl-Sepharose, Lysine-Sepharose, pyridoxamine-affi gel [Pantazaki 1999]
Names used in Thermus thermophilus: ODC [Pantazaki 1999]

Protein in Thermoanaerobacter thermohydrosulfuricus: studied in [Paulin 1983]
Substrates and products in Thermoanaerobacter thermohydrosulfuricus: L-Orn -> Putrescine + CO2 [Paulin 1983]
Cofactors in Thermoanaerobacter thermohydrosulfuricus: dGTP (stimulates) [Paulin 1983]; GDP (stimulates) [Paulin 1983]; GMP (stimulates) [Paulin 1983]; pyridoxal 5'-phosphate (required) [Paulin 1983]
Activators (+) in Thermoanaerobacter thermohydrosulfuricus: 3'-O-Methyl-GTP (stimulates) [Paulin 1983]; 7-methyl-GTP (stimulates) [Paulin 1983]; alpha,beta-methylene-GTP (stimulates) [Paulin 1983]; beta,gamma-methylene-GTP (stimulates) [Paulin 1983]; GTP (stimulates) [Paulin 1983]; GTP-gamma-S (stimulates) [Paulin 1983]; Guanosine 5'-pentaphosphate (stimulates) [Paulin 1983]; guanosine 5'-tetraphosphate (stimulates) [Paulin 1983]; ITP (stimulates) [Paulin 1983]
Inhibitors (-) in Thermoanaerobacter thermohydrosulfuricus: alpha-DL-difluoromethylornithine (irreversibel) [Paulin 1983]; putrescine (no inhibition) [Paulin 1983]; spermidine (no inhibition) [Paulin 1983]
pH optimum in Thermoanaerobacter thermohydrosulfuricus: 7.5 [Paulin 1983]
pH range in Thermoanaerobacter thermohydrosulfuricus: 6.5-9 (pH 6.5: about 60% of maximal activity, pH 9.0: about 45% of maximal activity) [Paulin 1983]
Temperature optimum in Thermoanaerobacter thermohydrosulfuricus: 55 °C [Paulin 1983]
Temperature range in Thermoanaerobacter thermohydrosulfuricus: 35-65 °C (35°C: about 60% of maximal activity, 65°C: about 45% of maximal activity) [Paulin 1983]

Protein in Trichomonas vaginalis: studied in [Yarlett 1993]
Natural substrates and products in Trichomonas vaginalis: L-Orn -> ? (key enzyme in polyamine metabolism) [Yarlett 1993]
Substrates and products in Trichomonas vaginalis: Arg -> 1-Amino-4-guanidinobutane (0.1% of the activity with L-Orn) [Yarlett 1993]; L-Lys -> 1,5-diaminopentane + CO2 (at 1.0% of the activity with Orn) [Yarlett 1993]; L-Orn -> Putrescine + CO2 [Yarlett 1993]
Cofactors in Trichomonas vaginalis: pyridoxal 5'-phosphate (required) [Yarlett 1993]
Inhibitors (-) in Trichomonas vaginalis: alpha-DL-difluoromethylornithine [Yarlett 1993]; Carbamoyl phosphate [Yarlett 1993]; Lys (relatively ineffective) [Yarlett 1993]; Orn (inhibition of Lys decarboxylation) [Yarlett 1993]; putrescine [Yarlett 1993]; spermidine (no inhibition) [Yarlett 1993]
KM in Trichomonas vaginalis: 0.091 mM for Lys [Yarlett 1993]; 0.1 mM for Arg [Yarlett 1993]; 0.109 mM for L-Orn [Yarlett 1993]
Specific activity in Trichomonas vaginalis: 0.859 µmol/min/mg [Yarlett 1993]
Subunits in Trichomonas vaginalis: tetramer (4 * 55000, SDS-PAGE) [Yarlett 1993]
Molecular weight in Trichomonas vaginalis: 55000 Da (4 * 55000, SDS-PAGE) [Yarlett 1993]; 210000 Da (gel filtration) [Yarlett 1993]
pH optimum in Trichomonas vaginalis: 6.5 [Yarlett 1993]
Temperature optimum in Trichomonas vaginalis: 37 °C [Yarlett 1993]
Purification in Trichomonas vaginalis: partial [Yarlett 1993]

References:
[Koromilas 1988] Koromilas, A.E.; Kyriakidis, D.A. Purification and properties of ornithine decarboxylase from germinated barley seeds (1988), Phytochemistry, 27, 989-992.
[Kyriakidis 1983b] Kyriakidis, D.A.; Panagiotidis, C.A.; Georgatsos, J.G. Ornithine decarboxylase (germinated barley seeds) (1983), Methods Enzymol., 94, 162-166.
[Tyagi 1983] Tyagi, A.K.; Tabor, C.W.; Tabor, H. Ornithine decarboxylase (Saccharomyces cerevisiae) (1983), Methods Enzymol., 94, 135-139.
[Paulin 1983] Paulin, L.; Poesoe, H. Ornithine decarboxylase activity from an extremely thermophilic bacterium, Clostridium thermohydrosulfuricum (1983), Biochim. Biophys. Acta, 742, 197-205.
[Guirard 1980] Guirard, B.M.; Snell, E.E. Purification and properties of ornithine decarboxylase from Lactobacillus sp. 30a (1980), J. Biol. Chem., 255, 5960-5964.
[Momany 1995] Momany, C.; Ernst, S.; Ghosh, R.; Chang, N.L.; Hackert, M.L. Crystallographic structure of a PLP-dependent ornithine decarboxylase from Lactobacillus 30a to 3.0 A resolution (1995), J. Mol. Biol., 252, 643-655.
[Oliveira 1997] Oliveira, M.A.; Carroll, D.; Davidson, L.; Momany, C.; Hackert, M.L. The GTP effector site of ornithine decarboxylase from Lactobacillus 30a: kinetic and structural characterization (1997), Biochemistry, 36, 16147-16154.
[Yarlett 1993] Yarlett, N.; Goldberg, B.; Moharrami, M.A.; Bacchi, C.J. Trichomonas vaginalis: characterization of ornithine decarboxylase (1993), Biochem. J., 293, 487-493.
[Fonzi 1989] Fonzi, W.A. Biochemical and genetic characterization of the structure of yeast ornithine decarboxylase (1989), Biochem. Biophys. Res. Commun., 162, 1409-1416.
[Lee 2001a] Lee, Y.S.; Cho, Y.D. Identification of essential active-site residues in ornithine decarboxylase of Nicotiana glutinosa decarboxylating both L-ornithine and L-lysine (2001), Biochem. J., 360, 657-665.
[Lee 2001b] Lee, Y.S.; Cho, Y.D. Comparison of biochemical and immunological properties between rat and Nicotiana glutinosa ornithine decarboxylase (2001), J. Biochem. Mol. Biol., 34, 408-414.
[Lee 2001c] Lee, Y.S.; Cho, Y.D. Mutation of cysteine-115 to alanine in Nicotiana glutinosa ornithine decarboxylase reduces enzyme activity (2001), J. Biochem. Mol. Biol., 34, 472-477.
[Pantazaki 1999] Pantazaki, A.A.; Anagnostopoulos, C.G.; Lioliou, E.E.; Kyriakidis, D.A. Characterization of ornithine decarboxylase and regulation by its antizyme in Thermus thermophilus (1999), Mol. Cell. Biochem., 195, 55-64.
[Dufe 2007] Dufe, V.T.; Ingner, D.; Heby, O.; Khomutov, A.R.; Persson, L.; Al-Karadaghi, S. A structural insight into the inhibition of human and Leishmania donovani ornithine decarboxylases by 1-amino-oxy-3-aminopropane (2007), Biochem. J., 405, 261-268.
[Persson 2007] Persson, L. Ornithine decarboxylase and S-adenosylmethionine decarboxylase in trypanosomatids (2007), Biochem. Soc. Trans., 35, 314-317.
[Nasizadeh 2008] Nasizadeh, S.; Thiman, L.; Persson, L. Sequence elements essential for the rapid turnover of Crithidia fasciculata ornithine decarboxylase (2008), Amino Acids, 34, 421-428.
[Boitz 2009] Boitz, J.M.; Yates, P.A.; Kline, C.; Gaur, U.; Wilson, M.E.; Ullman, B.; Roberts, S.C. Leishmania donovani ornithine decarboxylase is indispensable for parasite survival in the mammalian host (2009), Infect. Immun., 77, 756-763.
[Porat 2008a] Porat, Z.; Landau, G.; Bercovich, Z.; Krutauz, D.; Glickman, M.; Kahana, C. Yeast antizyme mediates degradation of yeast ornithine decarboxylase by yeast but not by mammalian proteasome: new insights on yeast antizyme (2008), J. Biol. Chem., 283, 4528-4534.
[Fogle 2011] Fogle, E.J.; Toney, M.D. Analysis of catalytic determinants of diaminopimelate and ornithine decarboxylases using alternate substrates (2011), Biochim. Biophys. Acta, 1814, 1113-1119.
[Bonnin-Jusserand 2011] Bonnin-Jusserand, M.; Grandvalet, C.; David, V.; Alexandre, H. Molecular cloning, heterologous expression, and characterization of ornithine decarboxylase from Oenococcus oeni (2011), J. Food Prot., 74, 1309-1314.
[Romano 2012] Romano, A.; Trip, H.; Lonvaud-Funel, A.; Lolkema, J.S.; Lucas, P.M. Evidence of two functionally distinct ornithine decarboxylation systems in lactic acid bacteria (2012), Appl. Environ. Microbiol., 78, 1953-1961.
[Chattopadhyay 2011] Chattopadhyay, M.K.; Fernandez, C.; Sharma, D.; McPhie, P.; Masison, D.C. Yeast ornithine decarboxylase and antizyme form a 1:1 complex in vitro: purification and characterization of the inhibitory complex (2011), Biochem. Biophys. Res. Commun., 406, 177-182.
[Yadav 2015] Yadav, A.; Amit, A.; Chaudhary, R.; Chandel, A.S.; Mahantesh, V.; Suman, S.S.; Singh, S.K.; Dikhit, M.R.; Ali, V.; Rabidas, V.; Pandey, K.; Kumar, A.; Das, P.; Bimal, S. Leishmania donovani impairment of the cellular immune response against recombinant ornithine decarboxylase protein as a possible evasion strategy of Leishmania in visceral leishmaniasis (2015), Int. J. Parasitol., 45, 33-42 .
[Porat 2008b] Porat, Z.; Landau, G.; Bercovich, Z.; Krutauz, D.; Glickman, M.; Kahana, C. Yeast antizyme mediates degradation of yeast ornithine decarboxylase by yeast but not by mammalian proteasome - new insights on yeast antizyme (2008), J. Biol. Chem., 283, 4528-4534 .
[Das 2015] Das, M.; Kumar, R.; Dubey, V.K. Ornithine decarboxylase of Leishmania donovani biochemical properties and possible role of N-terminal extension (2015), Protein Pept. Lett., 22, 130-136 .